Pathway figure: HDAC6 inhibition repressed B cell signaling pathways in NZB/NZW mice
Paper: Selective Histone Deacetylase 6 Inhibition Normalizes B Cell Activation and Germinal Center Formation in a Model of Systemic Lupus Erythematosus. Jingjing Ren, et al. Front Immunol. 2019;10:2512. PMC6823248, F5
Candidate Homo sapiens genes, from OCR of the figure and alias matching: IL4, CD40, TLR4, CD180, FYN, BLK, LYN, BLNK, PTEN, BCL10, DAPP1, IL4R, CD81, JUN, FOS, ELK1, CREB1
Candidate Mus musculus genes, from OCR of the figure and alias matching: Il4, Cd40, Tlr4, Cd180, ras, Fyn, Blk, Lyn, Blnk, Pten, Bcl10, Dapp1, Cd81, Jun, Fos, Elk1, Creb1

Caption: HDAC6 inhibition repressed B cell signaling pathways in NZB/NZW mice. The IPA Canonical Signaling Pathway “B Cell Receptor Signaling” had a Z score of −3.1. Transcripts differentially expressed between HDAC6 inhibitor treated and untreated NZB/NZW mice were overlaid on genes in the IPA pathway. Decreased transcripts are shown in green, while increased transcripts are shown in pink.
